unsaturated, even numbered fatty acid beta-oxidation in Arabidopsis thaliana
Subsystem of Published model iRS1597, a genome-scale metabolic model of Arabidopsis thaliana. It holds 1 reaction and 4 genes.
The model file names no subsystems; reactions are grouped by the subsystem or pathway that their identifiers have in BiGG, VMH, KEGG or MetaCyc, so a group may be only a fragment of its pathway.

- H2O + Crotonoyl-CoA -> 3-Hydroxybutanoyl-CoA in the cytoplasm. R05595_c, encoded by (MFP2 and AIM1) or ECHIA or AT4G16800.

Genes: MFP2, AIM1, ECHIA, AT4G16800